Automatic matches of the figure's words to Homo sapiens gene names (unchecked): ATG13, ATG101, ATG12, ATG7, ATG10, ATG5, ATG3

Caption: The major signaling pathway regulation and core machinery of autophagy. Various pathways regulate autophagy either positively or negatively. Most of these pathways, including AMPK and PKA, merge at mTORC1. PKA directly activates mTORC1, inactivating both AMPK and autophagy. AMPK negatively regulates mTORC1 in two ways, either directly or by activating the TSC2 protein. The mTORC1 substrate p70S6K is a positive regulator of autophagy. Another important upstream factor is Akt/PKB, a negative regulator of the TSC1/2 complex. The core machinery includes the processes of induction, phagophore assembly (membrane nucleation), sequestration, autophagosome formation, and autophagolysosome formation. The process of induction involves initiation of the UNC-51-like kinase complex members ULK 1/2, Atg13, Atg101, and FIP200. Activation of the PtdIns3K complex (Beclin-1, Vps34, and Vps15) is an essential step in phagophore assembly (membrane nucleation). The E1-like enzyme Atg7 activates both Atg12 and LC3-I, and the E2-like enzyme activates Atg10 (for Atg12) and Atg3 (for LC3-I). Atg12 is conjugated to Atg5 and the Atg12-Atg5 complex acts as an E3 ubiquitin ligase to catalyze the conjugation of LC3-I to the lipid phosphatidylethanolamine (PE) in the process of sequestration. The subsequent autophagosome formation is dependent on the Atg12-Atg5-Atg16 complex. After autophagosome completion, the Atg12-Atg5-Atg16 complex dissociates from autophagosomes to allow Atg4 access to LC3-II-PE for deconjugation. When the autophagosome is completed, it fuses with lysosome to form an autophagolysosome in which the cytosolic macromolecules, proteins, and organelles will either be degraded by acid hydrolases in what is known as type II programmed cell death or involved in a survival mechanism to be released back into the cytosol with the help of permeases against cellular stress. Akt/PKB, protein kinase B; AMPK, adenosine monophosphate-activated protein kinase; CaMKKβ, calmodulin kinase kinase β Atg, autophagy-related genes; FIP200, focal adhesion kinase (FAK) family-interacting protein of 200kD; LC3, microtubule-associated protein 1 light chain 3; LKB1, liver kinase B1; mTORC1, mammalian target of rapamycin complex 1; PE, phosphatidylethanolamine; p70S6K, p70S6 kinase; PKA, protein kinase A; PtdIns3K, phosphatidylinositol 3-kinase; TAK1, TGFβ-activated kinase 1; TSC1/2, tuberous sclerosis complex 1/2; ULK 1/2, UNC-51–like kinases 1/2; Vps 15/34, vacuolar protein sorting 15/34
Paper: Regulation of autophagy by polyphenolic compounds as a potential therapeutic strategy for cancer. N Hasima, et al. Cell Death Dis. 2014 Nov;5(11):e1509. PMC4260725, F2
Pathway figure: Major signaling pathway regulation and core machinery of autophagy
